Organism: Crotalus durissus terrificus
Assembly: Heterotetramer

Components:
1. calcium(2+) (CHEBI:29108), 1 copy
2. Phospholipase A2 homolog crotoxin acid subunit CA, UniProt P08878-PRO_0000022858, 1 copy
3. Phospholipase A2 homolog crotoxin acid subunit CA, UniProt P08878-PRO_0000420453, 1 copy
4. Phospholipase A2 homolog crotoxin acid subunit CA, UniProt P08878-PRO_0000420454, 1 copy
5. Phospholipase A2 crotoxin basic chain CBa2, UniProt P24027, 1 copy

Evidence: biological system reconstruction evidence based on paralogy evidence used in manual assertion (ECO:0005546)
References: PMID 20109480, PMID 21787789, PMID 8513799

Complex: Crotoxin complex, aCA3-bCA1-CBa variant
Complex Portal accession: CPX-7343

Class II, beta-neurotoxin, composed of an acidic, non-toxic and non-enzymatic subunit (CA), and a basic, weakly toxic, phospholipase A2 protein (CB). The neurotoxin causes paralysis by both pre- and postsynaptic blocking of acetylcholine signalling. The CA subunit increases the lethal potency of the uncomplexed CB subunit by enabling the toxin to reach the specific protein crotoxin receptor at the neuromuscular junction.

Properties: Class II complex variants, composed of CBa2 with any of the CA isoforms, contain less stable complexes (half-life 1 min, Kd = 25 nM) of low toxicity and high PLA2 activity. The noncovalent complex is stabilized by numerous hydrophobic contacts, seven intermolecular polar contacts and a chloride binding site. Both the alpha- and beta-chain of CA2 contribute to the buried surface interface with the CB subunit.

Gene Ontology: phospholipase A2 activity (GO:0004623); extracellular region (GO:0005576); toxin activity (GO:0090729)